Influenza A Virus Replication Cycle (SBML model, repository soli/trap-spaces-as-siphons) (part 4 of 4)

Publication: PMID 23081726

The replication and life cycle of the influenza virus is governed by an intricate network of intracellular regulatory events during infection, including interactions with an even more complex system of biochemical interactions of the host cell. Computational modeling and systems biology have been successfully employed to further the understanding of various biological systems, however, computational studies of the complexity of intracellular interactions during influenza infection is lacking. In this work, we present the first large-scale dynamical model of the infection and replication cycle of influenza, as well as some of its interactions with the host's signaling machinery. Specifically, we focus on and visualize the dynamics of the internalization and endocytosis of the virus, replication and translation of its genomic components, as well as the assembly of progeny virions. Simulations and analyses of the models dynamics qualitatively reproduced numerous biological phenomena discovered in the laboratory. Finally, comparisons of the dynamics of existing and proposed drugs, our results suggest that a drug targeting PB1:PA would be more efficient than existing Amantadin/Rimantaine or Zanamivir/Oseltamivir.

- RTK: level 1 if S_53 = 1 and not (S_31 = 1 or S_102 = 1); otherwise 0
   inputs: Methyl_Beta_Cyclodextrin (inhibits), RTK_Inhibitor (inhibits), IVA_SialicAcid (activates)
   Multivalent binding of influenza A to Sialic Acid ('IVA_SialicAcid') is sufficient for receptor tyrosine kinase (RTK) activation. Disruption of lipid raft domains, the signaling platform for RTK activation, by Methyl Beta Cyclodextrin or direct inhibition of RTK by RTK inhibitors such as genistein causes significantly reduced virus uptake. Negative regulators of RTK (the inhibitors) are dominant over positive regulators (Influenza binding sialic acid) because treatment of cells with inhibitors before infection caused reduced RTK activation.
- pro_vRNP_HA_M1_nuc: level 1 if S_74 = 1 and S_110 = 1 and S_125 = 1 and S_16 = 1 and not (S_81 = 1); otherwise 0
   inputs: PB2_nuc (activates), vRNA_HA_M1 (activates), NP_nuc (activates), pro_vRNP_HA_M1_cyto (inhibits), PB1_PA_nuc (activates)
   vRNP formation requires all three polymerase subunits and vRNA bound to NP. As more vRNPs enter the cytoplasm, less vRNPs are localized in the nucleus.
- pro_vRNP_NA_M1_cyto: level 1 if S_1 = 1 and S_96 = 1 and S_84 = 1; otherwise 0
   inputs: pro_vRNP_NA_M1_nuc (activates), NS2_cyto (activates), NS2_CellularFactor (activates)
   progeny vRNP are exported from the nucleus into the cytoplasm mediated by NS2 and its cognate cellular factor.
- mRNA_M2_cyto: level 1 if S_90 = 1; otherwise 0
   inputs: mRNA_M2_nuc (activates)
   mRNA_HA_nuc activates mRNA_HA_cyto.
- vRNA_PB2: level 1 if S_37 = 1; otherwise 0
   inputs: cRNA_PB2 (activates)
   cRNA leads to vRNA replication [1],
- cRNA_PB1: level 1 if S_95 = 1 and (S_110 = 1 and S_16 = 1 or S_110 = 1 and S_125 = 1 and S_16 = 1) or S_40 = 1 and (S_110 = 1 and S_125 = 1 and S_16 = 1 or S_110 = 1 and S_16 = 1); otherwise 0
   inputs: temp_vRNP_PB1_nuc (activates), PB2_nuc (activates), NP_nuc (activates), cRNP_PB1 (activates), PB1_PA_nuc (activates)
   Incoming vRNP are newly formed vRNPs are able to stabilize cRNA synthesis.
- cRNP_NP: level 1 if S_56 = 1 and S_110 = 1 and S_125 = 1 and S_16 = 1; otherwise 0
   inputs: PB2_nuc (activates), cRNA_NP (activates), NP_nuc (activates), PB1_PA_nuc (activates)
   cRNP formation requires cRNA, NP, PB1, PA, and PB2 [1].
- NA_LipidRafts: level 1 if S_101 = 1 and S_100 = 1 and not (S_31 = 1 or S_106 = 1); otherwise 0
   inputs: Methyl_Beta_Cyclodextrin (inhibits), Neuraminidase_inhibitor (inhibits), NA_cyto (activates), HA_LipidRafts (activates)

- temp_vRNP_NP_nuc: level 1 if S_71 = 1 or S_21 = 1 and S_110 = 1 and S_125 = 1 and S_16 = 1; otherwise 0
   inputs: par_vRNP_NP_cyto (activates), PB2_nuc (activates), vRNA_NP (activates), NP_nuc (activates), PB1_PA_nuc (activates)
   Incoming vRNPs or newly synthesized vRNPs are able to act as a template for transcription/translation. Newly synthesized vRNPs require NP, PB1, PA, PB2, and RNA.
- mRNA_NP_cyto: level 1 if S_6 = 1; otherwise 0
   inputs: mRNA_NP_nuc (activates)
   mRNA_HA_nuc activates mRNA_HA_cyto.
- cRNA_M: level 1 if S_88 = 1 and (S_110 = 1 and S_16 = 1 or S_110 = 1 and S_125 = 1 and S_16 = 1) or S_11 = 1 and (S_110 = 1 and S_16 = 1 or S_110 = 1 and S_125 = 1 and S_16 = 1); otherwise 0
   inputs: PB2_nuc (activates), NP_nuc (activates), temp_vRNP_M_nuc (activates), cRNP_M (activates), PB1_PA_nuc (activates)
   Incoming vRNP are newly formed vRNPs are able to stabilize cRNA synthesis.
- PI3K: level 1 if S_57 = 1 and not (S_129 = 1) or S_4 = 1 and not (S_129 = 1); otherwise 0
   inputs: Wortmannin (inhibits), NS1_cyto (activates), RTK (activates)
   RTKs are able to activate PI3K signaling which is required for viral entry. Nonstructural Protein 1 (NS1) of influenza is able to bind and activate PI3K signaling. Wortmannin, a potent PI3K inhibitor, is dominant over any positive regulation.
- mRNA_NS2_nuc: level 1 if S_107 = 1; otherwise 0
   inputs: temp_vRNP_NS_nuc (activates)
   vRNA transcribes mRNA.
- vRNA_NS_M1: level 1 if S_41 = 1 and S_28 = 1; otherwise 0
   inputs: vRNA_NS (activates), M1_nuc (activates)
   The vRNA:M1 complex requires both M1 and vRNA localized in the nucleus.
- par_vRNP_NP_cyto: level 1 if S_51 = 1; otherwise 0
   inputs: IVA_LE (activates)
   After entering the late endosome, vRNPs are released into the cytoplasm.
- PIP2: level 1 if S_68 = 1; otherwise 0
   inputs: PI3K (activates)
- M2_cyto: level 1 if S_60 = 1; otherwise 0
   inputs: mRNA_M2_cyto (activates)
   Deletion of M2 or mutation of M2 cytoplasmic tail inhibits virus budding (Iwatsuki-Horimoto et al., 2006). This may be due to the fact that M2 stabilizes M1 shell structure via direct cytoplasmic domain interactions. On the other hand, M2 has been copurified with NP indicating M2-NP association which would lead to M2-vRNP association (Bron, Kendal, Klenk, & Wilschut, 1993)
- vRNA_HA_M1: level 1 if S_44 = 1 and S_28 = 1; otherwise 0
   inputs: M1_nuc (activates), vRNA_HA (activates)
   The vRNA:M1 complex requires both M1 and vRNA localized in the nucleus.
- PB1_cyto: level 1 if S_19 = 1 and not (S_17 = 1); otherwise 0
   inputs: mRNA_PB1_cyto (activates), PB1_Inhibitor (inhibits)
   mRNA is translated in the cytoplasm by host ribosomes.
- temp_vRNP_PB2_nuc: level 1 if S_2 = 1 or S_61 = 1 and (S_110 = 1 or S_125 = 1 or S_16 = 1); otherwise 0
   inputs: vRNA_PB2 (activates), PB2_nuc (activates), par_vRNP_PB2_cyto (activates), NP_nuc (activates), PB1_PA_nuc (activates)
   Incoming vRNPs or newly synthesized vRNPs are able to act as a template for transcription/translation. Newly synthesized vRNPs require NP, PB1, PA, PB2, and RNA.
- Infected: level 1 if S_53 = 1 and S_94 = 1; otherwise 0
   inputs: IVA_SialicAcid (activates), cRNP_HA (activates)
   Initiation of virus binding and establishing the replication cycle is necessary for the cell to become successfully infected.
- vRNA_PA_M1: level 1 if S_122 = 1 and S_28 = 1; otherwise 0
   inputs: M1_nuc (activates), vRNA_PA (activates)
   The vRNA:M1 complex requires both M1 and vRNA localized in the nucleus.
- pro_vRNP_PB2_M1_cyto: level 1 if S_85 = 1 and S_96 = 1 and S_84 = 1; otherwise 0
   inputs: pro_vRNP_PB2_M1_nuc (activates), NS2_cyto (activates), NS2_CellularFactor (activates)
   progeny vRNP are exported from the nucleus into the cytoplasm mediated by NS2 and its cognate cellular factor.
- pro_vRNP_NP_M1_cyto: level 1 if S_112 = 1 and S_96 = 1 and S_84 = 1; otherwise 0
   inputs: NS2_cyto (activates), pro_vRNP_NP_M1_nuc (activates), NS2_CellularFactor (activates)
   progeny vRNP are exported from the nucleus into the cytoplasm mediated by NS2 and its cognate cellular factor.
- pro_vRNP_HA_M1_cyto: level 1 if S_58 = 1 and S_96 = 1 and S_84 = 1; otherwise 0
   inputs: NS2_cyto (activates), NS2_CellularFactor (activates), pro_vRNP_HA_M1_nuc (activates)
   progeny vRNP are exported from the nucleus into the cytoplasm mediated by NS2 and its cognate cellular factor.
- cRNA_NA: level 1 if S_103 = 1 and (S_110 = 1 and S_125 = 1 and S_16 = 1 or S_110 = 1 and S_16 = 1) or S_93 = 1 and (S_110 = 1 and S_16 = 1 or S_110 = 1 and S_125 = 1 and S_16 = 1); otherwise 0
   inputs: PB2_nuc (activates), NP_nuc (activates), cRNP_NA (activates), PB1_PA_nuc (activates), temp_vRNP_NA_nuc (activates)
   Incoming vRNP are newly formed vRNPs are able to stabilize cRNA synthesis.
- pro_vRNP_M_M1_nuc: level 1 if S_24 = 1 and S_110 = 1 and S_125 = 1 and S_16 = 1 and not (S_18 = 1); otherwise 0
   inputs: PB2_nuc (activates), NP_nuc (activates), vRNA_M_M1 (activates), PB1_PA_nuc (activates), pro_vRNP_M_M1_cyto (inhibits)
   vRNP formation requires all three polymerase subunits and vRNA bound to NP. As more vRNPs enter the cytoplasm, less vRNPs are localized in the nucleus.
- NS2_CellularFactor: level 1 if S_46 = 1; otherwise 0
   inputs: ERK (activates)
   ERK activates an NS2 Cellular Factor.
- pro_vRNP_PB2_M1_nuc: level 1 if S_127 = 1 and S_110 = 1 and S_125 = 1 and S_16 = 1 and not (S_79 = 1); otherwise 0
   inputs: PB2_nuc (activates), vRNA_PB2_M1 (activates), NP_nuc (activates), pro_vRNP_PB2_M1_cyto (inhibits), PB1_PA_nuc (activates)
   vRNP formation requires all three polymerase subunits and vRNA bound to NP. As more vRNPs enter the cytoplasm, less vRNPs are localized in the nucleus.
- M1_M1: level 1 if S_27 = 1 and not (S_24 = 1 or S_42 = 1 or S_78 = 1 or S_127 = 1 or S_74 = 1 or S_47 = 1 or S_70 = 1 or S_115 = 1); otherwise 0
   inputs: vRNA_NA_M1 (inhibits), vRNA_PB2_M1 (inhibits), vRNA_HA_M1 (inhibits), vRNA_PB1_M1 (inhibits), vRNA_M_M1 (inhibits), M1_cyto (activates), vRNA_NP_M1 (inhibits), vRNA_PA_M1 (inhibits), vRNA_NS_M1 (inhibits)
   M1 forms dimers if vRNA concentrations are not high enough for vRNA:M1 complexes.
- cRNA_PA: level 1 if S_114 = 1 and (S_110 = 1 and S_125 = 1 and S_16 = 1 or S_110 = 1 and S_16 = 1) or S_26 = 1 and (S_110 = 1 and S_16 = 1 or S_110 = 1 and S_125 = 1 and S_16 = 1); otherwise 0
   inputs: PB2_nuc (activates), NP_nuc (activates), cRNP_PA (activates), temp_vRNP_PA_nuc (activates), PB1_PA_nuc (activates)
   Incoming vRNP are newly formed vRNPs are able to stabilize cRNA synthesis.
- temp_vRNP_M_nuc: level 1 if S_14 = 1 or S_43 = 1 and S_110 = 1 and S_125 = 1 and S_16 = 1; otherwise 0
   inputs: PB2_nuc (activates), vRNA_M (activates), NP_nuc (activates), PB1_PA_nuc (activates), par_vRNP_M_cyto (activates)
   Incoming vRNPs or newly synthesized vRNPs are able to act as a template for transcription/translation. Newly synthesized vRNPs require NP, PB1, PA, PB2, and RNA.
- IVA_SialicAcid_CCV: level 1 if S_50 = 1; otherwise 0
   inputs: IVA_SialicAcid_CCP (activates)
   Influenza viruses bound to sialic acid within clathrin coated vesicles (represented by 'IVA_SialicAcid_CCP') lead to the formation of clathrin coated vesicles. All prerequisite proteins (ie: adaptors) are assumed to be present.
- mRNA_M2_nuc: level 1 if S_88 = 1; otherwise 0
   inputs: temp_vRNP_M_nuc (activates)
   vRNA transcribes mRNA.
- mRNA_PB2_nuc: level 1 if S_76 = 1; otherwise 0
   inputs: temp_vRNP_PB2_nuc (activates)
   vRNA transcribes mRNA.
- pro_vRNP_PA_M1_cyto: level 1 if S_49 = 1 and S_96 = 1 and S_84 = 1; otherwise 0
   inputs: NS2_cyto (activates), NS2_CellularFactor (activates), pro_vRNP_PA_M1_nuc (activates)
   progeny vRNP are exported from the nucleus into the cytoplasm mediated by NS2 and its cognate cellular factor.
- temp_vRNP_NA_nuc: level 1 if S_12 = 1 and S_110 = 1 and S_125 = 1 and S_16 = 1 or S_98 = 1; otherwise 0
   inputs: PB2_nuc (activates), NP_nuc (activates), par_vRNP_NA_cyto (activates), vRNA_NA (activates), PB1_PA_nuc (activates)
   Incoming vRNPs or newly synthesized vRNPs are able to act as a template for transcription/translation. Newly synthesized vRNPs require NP, PB1, PA, PB2, and RNA.
- cRNP_HA: level 1 if S_9 = 1 and S_110 = 1 and S_125 = 1 and S_16 = 1; otherwise 0
   inputs: PB2_nuc (activates), NP_nuc (activates), cRNA_HA (activates), PB1_PA_nuc (activates)
   cRNP formation requires cRNA, NP, PB1, PA, and PB2 [1].
- temp_vRNP_PB1_nuc: level 1 if S_121 = 1 or S_113 = 1 and S_110 = 1 and S_125 = 1 and S_16 = 1; otherwise 0
   inputs: par_vRNP_PB1_cyto (activates), PB2_nuc (activates), vRNA_PB1 (activates), NP_nuc (activates), PB1_PA_nuc (activates)
   Incoming vRNPs or newly synthesized vRNPs are able to act as a template for transcription/translation. Newly synthesized vRNPs require NP, PB1, PA, PB2, and RNA.
- NS2_cyto: level 1 if S_54 = 1; otherwise 0
   inputs: mRNA_NS2_cyto (activates)
   A functional domain of NS2 with nuclear export signal characteristics was mapped. This domain gives rise to a model by which NS2 acts as a protein adaptor molecule bridging vRNP with the nuclear pore complex and subsequent nuclear export (O’Neill, Talon, & Palese, 1998).
- PB1_PA_cyto: level 1 if S_75 = 1 and S_117 = 1 and not (S_128 = 1); otherwise 0
   inputs: PB1_PA_Interface_Inhibitor (inhibits), PB1_cyto (activates), PA_cyto (activates)
   PA and PB1 is required for PB1:PA complex formation. Blocking their binding interface is a possible drug target.
- par_vRNP_NA_cyto: level 1 if S_51 = 1; otherwise 0
   inputs: IVA_LE (activates)
   After entering the late endosome, vRNPs are released into the cytoplasm.
- Progeny_Virion: level 1 if S_64 = 1 and S_131 = 1 and S_80 = 1 and S_79 = 1 and S_59 = 1 and S_92 = 1 and S_73 = 1 and S_81 = 1 and S_55 = 1 and S_100 = 1 and S_18 = 1; otherwise 0
   inputs: pro_vRNP_NS_M1_cyto (activates), pro_vRNP_NP_M1_cyto (activates), pro_vRNP_PB2_M1_cyto (activates), pro_vRNP_NA_M1_cyto (activates), pro_vRNP_PA_M1_cyto (activates), M2_cyto (activates), pro_vRNP_HA_M1_cyto (activates), NA_LipidRafts (activates), pro_vRNP_PB1_M1_cyto (activates), HA_LipidRafts (activates), pro_vRNP_M_M1_cyto (activates)
   Of the 11 proteins encoded by influenza’s 8 gene segments, 8 are assembled into progeny virions (Lamb & Krug, 2001). The viral envelope is made up of HA, NA, and the M2 ion channel protein. Within the envelope M1 provides the frame of the virus and connects
- HA_LipidRafts: level 1 if S_36 = 1 and not (S_31 = 1); otherwise 0
   inputs: Methyl_Beta_Cyclodextrin (inhibits), HA_cyto (activates)
   HA binds to lipid rafts unless MCD is active.
- NA_cyto: level 1 if S_124 = 1; otherwise 0
   inputs: mRNA_NA_cyto (activates)
   mRNA is translated in the cytoplasm by host ribosomes.
- cRNP_NA: level 1 if S_82 = 1 and S_110 = 1 and S_125 = 1 and S_16 = 1; otherwise 0
   inputs: PB2_nuc (activates), NP_nuc (activates), cRNA_NA (activates), PB1_PA_nuc (activates)
   cRNP is the ribonucleoprotein encapsulating the complementary viral RNA. The ribonucleoprotein consists of the heterotrimeric polymerase subunit consisting of PB1, PB2, and PA. Stabilization of replication is stabilized by an intermediate cRNP [1]. The negative sense vRNA is copied to positive sense c
- mRNA_HA_nuc: level 1 if S_48 = 1; otherwise 0
   inputs: temp_vRNP_HA_nuc (activates)
   vRNA transcribes mRNA.
- temp_vRNP_NS_nuc: level 1 if S_33 = 1 or S_41 = 1 and S_110 = 1 and S_125 = 1 and S_16 = 1; otherwise 0
   inputs: vRNA_NS (activates), PB2_nuc (activates), par_vRNP_NS_cyto (activates), NP_nuc (activates), PB1_PA_nuc (activates)
   Incoming vRNPs or newly synthesized vRNPs are able to act as a template for transcription/translation. Newly synthesized vRNPs require NP, PB1, PA, PB2, and RNA.
- cRNP_PB2: level 1 if S_37 = 1 and S_110 = 1 and S_125 = 1 and S_16 = 1; otherwise 0
   inputs: PB2_nuc (activates), cRNA_PB2 (activates), NP_nuc (activates), PB1_PA_nuc (activates)
   cRNP formation requires cRNA, NP, PB1, PA, and PB2 [1].
- mRNA_M1_nuc: level 1 if S_88 = 1; otherwise 0
   inputs: temp_vRNP_M_nuc (activates)
   vRNA transcribes mRNA.
- PB2_nuc: level 1 if S_130 = 1; otherwise 0
   inputs: PB2_cyto (activates)
   PB2 is imported into the nucleus.
- IVA_EE: level 1 if S_89 = 1 and S_29 = 1; otherwise 0
   inputs: IVA_SialicAcid_CCV (activates), PIP3 (activates)
   For influenza to enter the early endosome, PIP3 and entry (and formation of vesicle formation) via clathrin is required. This is an "AND" relationship between 'IVA_SialicAcid_CCV' and 'PIP3'.
- pro_vRNP_NP_M1_nuc: level 1 if S_42 = 1 and S_110 = 1 and S_125 = 1 and S_16 = 1 and not (S_80 = 1); otherwise 0
   inputs: PB2_nuc (activates), pro_vRNP_NP_M1_cyto (inhibits), NP_nuc (activates), vRNA_NP_M1 (activates), PB1_PA_nuc (activates)
   vRNP formation requires all three polymerase subunits and vRNA bound to NP. As more vRNPs enter the cytoplasm, less vRNPs are localized in the nucleus.
- vRNA_PB1: level 1 if S_62 = 1; otherwise 0
   inputs: cRNA_PB1 (activates)
   cRNA leads to vRNA replication [1],
- temp_vRNP_PA_nuc: level 1 if S_45 = 1 or S_122 = 1 and S_110 = 1 and S_125 = 1 and S_16 = 1; otherwise 0
   inputs: PB2_nuc (activates), par_vRNP_PA_cyto (activates), NP_nuc (activates), vRNA_PA (activates), PB1_PA_nuc (activates)
   Incoming vRNPs or newly synthesized vRNPs are able to act as a template for transcription/translation. Newly synthesized vRNPs require NP, PB1, PA, PB2, and RNA.
- vRNA_PB1_M1: level 1 if S_113 = 1 and S_28 = 1; otherwise 0
   inputs: M1_nuc (activates), vRNA_PB1 (activates)
   The vRNA:M1 complex requires both M1 and vRNA localized in the nucleus.
- mRNA_NS1_cyto: level 1 if S_3 = 1; otherwise 0
   inputs: mRNA_NS1_nuc (activates)
   mRNA_HA_nuc activates mRNA_HA_cyto.
- PA_cyto: level 1 if S_5 = 1; otherwise 0
   inputs: mRNA_PA_cyto (activates)
   mRNA is translated in the cytoplasm by host ribosomes.
- par_vRNP_HA_cyto: level 1 if S_51 = 1; otherwise 0
   inputs: IVA_LE (activates)
   After entering the late endosome, vRNPs are released into the cytoplasm.
- MEK: level 1 if S_25 = 1 and not (S_39 = 1); otherwise 0
   inputs: U0126 (inhibits), Raf (activates)
   Raf activated MEK which can be inhibited by U0126.
- IVA_HA1_HA2: level 1 if S_126 = 1; otherwise 0
   inputs: Viral_Dose (activates)
   In this version of the influeza A model, proteases listed in the previous page are assumed to be present to successfully cleave HA. Future versions of the model will incorporate host proteases specific to HA cleavage.
- par_vRNP_PB1_cyto: level 1 if S_51 = 1; otherwise 0
   inputs: IVA_LE (activates)
   After entering the late endosome, vRNPs are released into the cytoplasm.
- vRNA_PA: level 1 if S_87 = 1; otherwise 0
   inputs: cRNA_PA (activates)
   cRNA leads to vRNA replication [1],
- mRNA_NA_cyto: level 1 if S_13 = 1; otherwise 0
   inputs: mRNA_NA_nuc (activates)
   mRNA_HA_nuc activates mRNA_HA_cyto.
- NP_nuc: level 1 if S_34 = 1; otherwise 0
   inputs: NP_cyto (activates)
   NP from cytoplasm enter the nucleus.
- vRNA_PB2_M1: level 1 if S_61 = 1 and S_28 = 1; otherwise 0
   inputs: vRNA_PB2 (activates), M1_nuc (activates)
   The vRNA:M1 complex requires both M1 and vRNA localized in the nucleus.
- PB2_cyto: level 1 if S_32 = 1; otherwise 0
   inputs: mRNA_PB2_cyto (activates)
   mRNA is translated in the cytoplasm by host ribosomes.
- pro_vRNP_NS_M1_cyto: level 1 if S_10 = 1 and S_96 = 1 and S_84 = 1; otherwise 0
   inputs: NS2_cyto (activates), NS2_CellularFactor (activates), pro_vRNP_NS_M1_nuc (activates)
   progeny vRNP are exported from the nucleus into the cytoplasm mediated by NS2 and its cognate cellular factor.